HCN4 (hyperpolarization activated cyclic nucleotide-gated potassium channel 4)
Signalling relations curated in SPIKE. Organism: Homo sapiens.

Upstream: mir-1 inhibits (-) HCN4 [Luo 2008, PMID 18458081]
Interacts with: ABL1 [PMID 17474147]; FYN [PMID 17474147]